SynGO synapse annotation of Gria3
Organism: Rattus norvegicus
Type: Gene Ontology causal activity model
Rationale: Fig.9: "Electron micrographs of CA1 rat hippocampal sections demonstrating immunogold labeling for GluR3 in asymmetric axospinous synapses." - Literal: "CA1 neuropil displayed asymmetric synapses immunoreactive for GluR3, which was localized throughout both the postsynaptic density (PSD) and the synaptic cleft (Fig. 9)." - "very few present in the spine (SP) or excitatory axon terminal (asterisk)" Note: "The specificity of MAb:3B3 for GluR3 in brain tissue sections was demonstrated by preincubating MAb:3B3 with the GluR1, GluR2, and GluR3 fusion proteins. The GluR3 fusion protein entirely blocked the immunoreactivity of MAb:3B3 in cortical sections (Fig. 2; only CA1 shown), while this immunoreactivity was not altered with the GluR1 and GluR2 fusion proteins compared to controls in which the fusion proteins were omitted." - Based on the known transmembrane topology of the protein, the "integral component of ... membrane" term was chosen.. Experimental description: "Electron micrographs of CA1 rat hippocampal sections ..."
Gene products: Gria3

Annotated activities:
1. activity of Gria3 [PMID 12761821]
   occurs in: presynaptic active zone membrane (part of glutamatergic synapse (part of hippocampal formation)) [PMID 12761821]